microRNA: hsa-miR-567
Species: Mus musculus
Database: miRTarBase
Content: experimentally tested microRNA to target interactions; genes are those of the organism named

Weak evidence from HITS-CLIP聽, PMID 24038734 (3):
Tmem106b, Thbs1, Cdh6
